N-4-chlorobenzoyl-N'-benzoyl-N'-tert-butylhydrazine
Neocaridina davidi, Comparative Toxicogenomics Database, MeSH C437546

Interactions in context:
- N-4-chlorobenzoyl-N'-benzoyl-N'-tert-butylhydrazine binds to and results in decreased activity of ECR protein (PMID 31549662)
- N-4-chlorobenzoyl-N'-benzoyl-N'-tert-butylhydrazine inhibits the reaction [20-hydroxylecdysone binds to and results in increased activity of ECR protein] (PMID 31549662)
- N-4-chlorobenzoyl-N'-benzoyl-N'-tert-butylhydrazine inhibits the reaction [ponasterone A binds to and results in increased activity of ECR protein] (PMID 31549662)
